Serine hydroxymethyltransferase, mitochondrial (SHM1, UniProt P37292)

Organism: Saccharomyces cerevisiae S288C
EC: 2.1.2.1

Function
Interconversion of serine and glycine.

Reactions catalysed
L-Serine + Tetrahydrofolic acid => Water + Glycine + 5,10-Methylene-THF